RHEA:69432: arsenite methyltransferase

Enzyme classification: EC 2.1.1.137, arsenite methyltransferase
Equation: arsenic triglutathione + 3 [thioredoxin]-dithiol + 3 S-adenosyl-L-methionine = trimethylarsine + 3 [thioredoxin]-disulfide + 3 glutathione + 3 S-adenosyl-L-homocysteine + 3 H(+)
Left side:
- arsenic triglutathione [arsenic triglutathione(3−)]: CHEBI:183640; formula C30H45AsN9O18S3, charge -3; SMILES [NH3+][C@@H](CCC(=O)N[C@@H](CS[As](SC[C@H](NC(=O)CC[C@H]([NH3+])C(=O)[O-])C(=O)NCC(=O)[O-])SC[C@H](NC(=O)CC[C@H]([NH3+])C(=O)[O-])C(=O)NCC(=O)[O-])C(=O)NCC(=O)[O-])C(=O)[O-]
- 3 x [thioredoxin]-dithiol: GENERIC:10698; reactive part L-cysteine residue (CHEBI:29950, position n); reactive part L-cysteine residue (CHEBI:29950, position n+3)
- 3 x S-adenosyl-L-methionine [S-adenosyl-L-methionine zwitterion]: CHEBI:59789; formula C15H23N6O5S, charge 1; SMILES C[S+](CC[C@H]([NH3+])C(=O)[O-])C[C@H]1O[C@@H](n2cnc3c(N)ncnc32)[C@H](O)[C@@H]1O
Right side:
- trimethylarsine: CHEBI:27130; formula C3H9As, charge 0; SMILES C[As](C)C
- 3 x [thioredoxin]-disulfide: GENERIC:10700; reactive part L-cystine residue (CHEBI:50058, position n/n+3)
- 3 x glutathione [glutathionate(1−)]: CHEBI:57925; formula C10H16N3O6S, charge -1; SMILES [NH3+][C@@H](CCC(=O)N[C@@H](CS)C(=O)NCC(=O)[O-])C(=O)[O-]
- 3 x S-adenosyl-L-homocysteine [S-adenosyl-L-homocysteine zwitterion]: CHEBI:57856; formula C14H20N6O5S, charge 0; SMILES Nc1ncnc2c1ncn2[C@@H]1O[C@H](CSCC[C@H]([NH3+])C(=O)[O-])[C@@H](O)[C@H]1O
- 3 x H(+) [hydron]: CHEBI:15378; formula H, charge 1; SMILES [H+]
Reaction SMILES (left to right): [NH3+][C@@H](CCC(=O)N[C@@H](CS[As](SC[C@H](NC(=O)CC[C@H]([NH3+])C(=O)[O-])C(=O)NCC(=O)[O-])SC[C@H](NC(=O)CC[C@H]([NH3+])C(=O)[O-])C(=O)NCC(=O)[O-])C(=O)NCC(=O)[O-])C(=O)[O-].*N[C@@H](CS)C(*)=O.*N[C@@H](CS)C(*)=O.*N[C@@H](CS)C(*)=O.*N[C@@H](CS)C(*)=O.*N[C@@H](CS)C(*)=O.*N[C@@H](CS)C(*)=O.C[S+](CC[C@H]([NH3+])C(=O)[O-])C[C@H]1O[C@@H](N2C=NC3=C2N=CN=C3N)[C@H](O)[C@@H]1O.C[S+](CC[C@H]([NH3+])C(=O)[O-])C[C@H]1O[C@@H](N2C=NC3=C2N=CN=C3N)[C@H](O)[C@@H]1O.C[S+](CC[C@H]([NH3+])C(=O)[O-])C[C@H]1O[C@@H](N2C=NC3=C2N=CN=C3N)[C@H](O)[C@@H]1O>>C[As](C)C.*N[C@@H](CSSC[C@H](N*)C(*)=O)C(*)=O.*N[C@@H](CSSC[C@H](N*)C(*)=O)C(*)=O.*N[C@@H](CSSC[C@H](N*)C(*)=O)C(*)=O.[NH3+][C@@H](CCC(=O)N[C@@H](CS)C(=O)NCC(=O)[O-])C(=O)[O-].[NH3+][C@@H](CCC(=O)N[C@@H](CS)C(=O)NCC(=O)[O-])C(=O)[O-].[NH3+][C@@H](CCC(=O)N[C@@H](CS)C(=O)NCC(=O)[O-])C(=O)[O-].NC1=NC=NC2=C1N=CN2[C@@H]1O[C@H](CSCC[C@H]([NH3+])C(=O)[O-])[C@@H](O)[C@H]1O.NC1=NC=NC2=C1N=CN2[C@@H]1O[C@H](CSCC[C@H]([NH3+])C(=O)[O-])[C@@H](O)[C@H]1O.NC1=NC=NC2=C1N=CN2[C@@H]1O[C@H](CSCC[C@H]([NH3+])C(=O)[O-])[C@@H](O)[C@H]1O.[H+].[H+].[H+]
Status: approved, chemically balanced.
Gene Ontology function: GO:0030791 arsenite methyltransferase activity
Cross-references: MetaCyc RXN-21028

Enzymes curated in Swiss-Prot (8 proteins, 8 organisms):
- Aquipseudomonas alcaligenes (strain ATCC 14909 / DSM 50342 / CCUG 1425 / JCM 20561 / NBRC 14159 / NCIMB 9945 / NCTC 10367 / 1577) (Pseudomonas alcaligenes): arsM, Arsenite methyltransferase (U2ZU49; experimental; PMID:25681184)
- Clostridium sp: arsM, Arsenite methyltransferase (A0A0D3MJQ5; experimental; PMID:25790486)
- Homo sapiens (Human): AS3MT, Arsenite methyltransferase (Q9HBK9; experimental; PMID:16407288, PMID:25997655)
- Methanosarcina acetivorans (strain ATCC 35395 / DSM 2834 / JCM 12185 / C2A): arsM, Arsenite methyltransferase (Q8TJK1; experimental; PMID:25295694)
- Rattus norvegicus (Rat): As3mt, Arsenite methyltransferase (Q8VHT6; experimental; PMID:11790780)
- Rhodopseudomonas palustris (strain ATCC BAA-98 / CGA009): arsM, Arsenite methyltransferase (Q6N3Y0; experimental; PMID:16452170)
- Halobacterium salinarum (strain ATCC 700922 / JCM 11081 / NRC-1) (Halobacterium halobium): arsM, Arsenite methyltransferase (O52025; by similarity)
- Mus musculus (Mouse): As3mt, Arsenite methyltransferase (Q91WU5; by similarity)

Literature: PMID:16452170, PMID:15526190
